Carbohydrate biosynthesis in Candida albicans (strain SC5314 / ATCC MYA-2876) (Yeast)

Class: Carbohydrate biosynthesis

Member: Alpha,alpha-trehalose-phosphate synthase [UDP-forming], gene TPS1 (CAALFM_CR05720WA), UniProt Q92410, EC 2.4.1.15
  D-glucose 6-phosphate + UDP-alpha-D-glucose = alpha,alpha-trehalose 6-phosphate + UDP + H(+) [RHEA:18889] PMID:28743811, PMID:9683476
  Regulation: Inhibited by validoxylamine A, a non-reactive trehalose analog.
  Evidence for the pathway: curator inference
